Organism: Escherichia coli K-12 MG1655
EC: 4.1.2.17, 4.1.2.-
General function: Involved in metal ion binding
Specific function: L-fuculose 1-phosphate = glycerone phosphate + (S)-lactaldehyde

Reactions
L-fuculose 1-phosphate + L-Fuculose 1-phosphate => Dihydroxyacetone phosphate + (S)-lactaldehyde + Lactaldehyde
D-Ribulose-1-phosphate <=> Glycolaldehyde + Glycerone phosphate

Pathways
Fructose and mannose metabolism (ec00051); Microbial metabolism in diverse environments (ec01120)

Metabolites
(S)-Lactaldehyde; D-Ribulose-1-phosphate; Dihydroxyacetone phosphate; Glycolaldehyde; L-Fuculose 1-phosphate; Lactaldehyde

Gene Ontology
Function: aldehyde-lyase activity; binding; carbon-carbon lyase activity; catalytic activity; cation binding; ion binding; L-fuculose-phosphate aldolase activity; lyase activity; metal ion binding; transition metal ion binding; zinc ion binding
Process: alcohol metabolic process; fucose metabolic process; hexose metabolic process; metabolic process; monosaccharide metabolic process; small molecule metabolic process

References
PMID 9278503, PMID 2553671, PMID 2661535, PMID 8515438, PMID 8676381, PMID 15299567, PMID 16738553, PMID 10821675, PMID 11054289, PMID 2664711

Protein: L-fuculose phosphate aldolase (fucA, b2800, UniProt P0AB87); also called L-fuculose-1-phosphate aldolase